IFNAR and paracrine IFNB roles in the pathogenesis of Ehrlichia‐induced liver injury
Interferon Type I Regulates Inflammasome Activation and High Mobility Group Box 1 Translocation in Hepatocytes During Ehrlichia‐Induced Acute Liver Injury. Muhamuda Kader, et al. Hepatol Commun. 2021 Jan;5(1):33-51. PMC7789844, F10

Schematic model of IFNAR and paracrine IFNβ roles in the pathogenesis of Ehrlichia‐induced liver injury. (1) IOE entry in HCs release cytosolic PAMPs and DAMPs (after induction of mitochondrial damage), which provide the first signal for activation of the (2) canonical (caspase‐1‐dependent) and (3) noncanonical (caspase‐11‐dependent) inflammasome pathways. (4) IFNAR signaling up‐regulates expression of nuclear HMGB1 and its translocation to the cytosol through a common step with the noncanonical pathway of capsase‐11. HMGB1 can then induce apoptosis or pyroptosis of adjacent cells. (5) Cytosolic HMGB1 also binds to beclin‐1, which in turn (6) induces autophagosome formation and induction of autophagy. (7) As Ehrlichia hijack autophagy proteins for their survival, the formation of autophagosome enhances intracellular bacterial survival and replication. (8) A second signal for significant activation of caspase‐11 and secretion of proinflammatory cytokines, including (9) IFNβ by activation of nuclear factor kappa B (not shown) is through (10) the binding of IFNβ to IFNAR, which can be considered a positive feedback loop in this model. Furthermore, caspase‐11 activation is expected to promote further activation of caspase‐1 and consequently the cleavage and secretion of mature IL‐1β.

Automatic matches of the figure's words to Homo sapiens gene names (unchecked): IFNB1, IFNAR1, IFNAR2, TRIM63, IL1B, BECN1, HMGB1
